Gene cluster studied by experiment.
Organism: Acinetobacter baumannii
Genome: MF522813, 1-25134
Loci: wzc-wzb-wza-gna-psaA-psaB-psaC-psaD-psaE-psaF-wzx-gtr37-wzy-gtr5-itrA3-galU-ugd-gpi-gne1-pgm
Evidence: sugar utilization assay, NMR, sequence homology analysis
PMID: 30664967

Genes in order:

fkpA, 1-723 (-)
wzc, 916-3096 (-): transporter, TC 8.A.3.3.2
wzb, 3115-3543 (-)
wza, 3548-4666 (-): transporter, TC 1.B.18.3.1
gna, 5004-6278 (+)
psaA, 6325-7323 (+): transporter, TC 9.B.18.2.1
psaB, 7325-8485 (+): signal transduction protein, Aminotran_1_2
psaC, 8488-9180 (+)
psaD, 9184-10281 (+): CAZyme, GT0
psaE, 10275-10790 (+)
psaF, 10792-11841 (+)
wzx, 11844-13061 (+)
gtr37, 13073-14197 (+)
wzy, 14115-15260 (+)
gtr5, 15275-16105 (+): CAZyme, GT2_Glycos_transf_2 + GT2
itrA3, 16118-16732 (+): transporter, TC 9.B.18.1.2
galU, 16756-17631 (+)
ugd, 17746-19008 (+)
gpi, 19005-20675 (+)
gne1, 20668-21684 (+)
pgm, 21728-23098 (-)
lldP, 23467-25134 (+): transporter, TC 2.A.14.1.1

The entry described above is capsule polysaccharide biosynthesis locus of Acinetobacter baumannii (PUL0069).